Pyridoxal 5'-phosphate salvage in Burkholderia ambifaria (strain ATCC BAA-244 / DSM 16087 / CCUG 44356 / LMG 19182 / AMMD) (Burkholderia cepacia (strain AMMD))

Class: Cofactor metabolism

Sub-pathway: pyridoxal 5'-phosphate from pyridoxamine 5'-phosphate
Step 1 of 1: Pyridoxine/pyridoxamine 5'-phosphate oxidase, gene pdxH (Bamb_2616), UniProt Q0BCF1, EC 1.4.3.5
  pyridoxamine 5'-phosphate + O2 + H2O = pyridoxal 5'-phosphate + H2O2 + NH4(+) [RHEA:15817]
  pyridoxine 5'-phosphate + O2 = pyridoxal 5'-phosphate + H2O2 [RHEA:15149]
  Cofactors: FMN
  Function: Catalyzes the oxidation of either pyridoxine 5'-phosphate (PNP) or pyridoxamine 5'-phosphate (PMP) into pyridoxal 5'-phosphate (PLP).
  Evidence for the pathway: by sequence model

Sub-pathway: pyridoxal 5'-phosphate from pyridoxine 5'-phosphate
Step 1 of 1: Pyridoxine/pyridoxamine 5'-phosphate oxidase, gene pdxH (Bamb_2616), UniProt Q0BCF1, EC 1.4.3.5
  pyridoxamine 5'-phosphate + O2 + H2O = pyridoxal 5'-phosphate + H2O2 + NH4(+) [RHEA:15817]
  pyridoxine 5'-phosphate + O2 = pyridoxal 5'-phosphate + H2O2 [RHEA:15149]
  Cofactors: FMN
  Function: Catalyzes the oxidation of either pyridoxine 5'-phosphate (PNP) or pyridoxamine 5'-phosphate (PMP) into pyridoxal 5'-phosphate (PLP).
  Evidence for the pathway: by sequence model
